EC 3.1.3.103: 3-deoxy-D-glycero-D-galacto-nonulopyranosonate 9-phosphatase (BRENDA)
MetaCyc pathways: CMP-2-keto-3-deoxy-D-glycero-D-galacto-nononate biosynthesis
KEGG pathways: Amino sugar and nucleotide sugar metabolism

Wang, L.; Lu, Z.; Allen, K.; Mariano, P.; Dunaway-Mariano, D. Human symbiont Bacteroides thetaiotaomicron synthesizes 2-keto-3-deoxy-D-glycero-D-galacto-nononic acid (KDN) (2008), Chem. Biol., 15, 893-897.
Organisms: Bacteroides thetaiotaomicron, Bacteroides thetaiotaomicron DSM 2079
Protein: BT_1713 (Q8A712) [Bacteroides thetaiotaomicron, Bacteroides thetaiotaomicron DSM 2079]
Natural substrates and products: 3-deoxy-D-glycero-D-galacto-nononate 9-phosphate + H2O -> 3-deoxy-D-glycero-D-galacto-nononate + phosphate [Bacteroides thetaiotaomicron, Bacteroides thetaiotaomicron DSM 2079]
Substrates and products: 2-dehydro-3-deoxy-D-manno-octulosonic acid 8-phosphate + H2O -> 2-dehydro-3-deoxy-D-manno-octulosonic acid + phosphate [Bacteroides thetaiotaomicron, Bacteroides thetaiotaomicron DSM 2079]; N-acetylneuraminic acid 9-phosphate + H2O -> N-acetylneuraminic acid + phosphate [Bacteroides thetaiotaomicron, Bacteroides thetaiotaomicron DSM 2079]
KM: 0.11 mM for 3-deoxy-D-glycero-D-galacto-nononate 9-phosphate (pH 7, 25°C) [Bacteroides thetaiotaomicron]; 0.12 mM for N-acetylneuraminic acid 9-phosphate (pH 7, 25°C) [Bacteroides thetaiotaomicron]; 0.31 mM for 2-dehydro-3-deoxy-D-manno-octulosonic acid 8-phosphate (pH 7, 25°C) [Bacteroides thetaiotaomicron]
kcat: 0.06 s-1 for 2-dehydro-3-deoxy-D-manno-octulosonic acid 8-phosphate (pH 7, 25°C) [Bacteroides thetaiotaomicron]; 0.73 s-1 for N-acetylneuraminic acid 9-phosphate (pH 7, 25°C) [Bacteroides thetaiotaomicron]; 1.2 s-1 for 3-deoxy-D-glycero-D-galacto-nononate 9-phosphate (pH 7, 25°C) [Bacteroides thetaiotaomicron]
Function: physiological function (enzyme belongs to a biosynthetic pathway that forms and cytidylates 2-dehydro-3-deoxy-D-glycero-D-galacto-nononic acid) [Bacteroides thetaiotaomicron]
Names used: BT_1713 [Bacteroides thetaiotaomicron]

Lu, Z.; Wang, L.; Dunaway-Mariano, D.; Allen, K.N. Structure-function analysis of 2-keto-3-deoxy-D-glycero-D-galactonononate-9-phosphate phosphatase defines specificity elements in type C0 haloalkanoate dehalogenase family members (2009), J. Biol. Chem., 284, 1224-1233.
Organisms: Bacteroides thetaiotaomicron, Bacteroides thetaiotaomicron DSM 2079
Protein: BT_1713 (Q8A712) [Bacteroides thetaiotaomicron, Bacteroides thetaiotaomicron DSM 2079]
Substrates and products: 3-deoxy-D-glycero-D-galacto-nononate 9-phosphate + H2O -> 3-deoxy-D-glycero-D-galacto-nononate + phosphate [Bacteroides thetaiotaomicron, Bacteroides thetaiotaomicron DSM 2079]
KM: 0.1 mM for 3-deoxy-D-glycero-D-galacto-nononate 9-phosphate (wild-type, pH 7.0, 37°C) [Bacteroides thetaiotaomicron]; 0.18 mM for 3-deoxy-D-glycero-D-galacto-nononate 9-phosphate (mutant T34A, pH 7.0, 37°C) [Bacteroides thetaiotaomicron]; 0.2 mM for 3-deoxy-D-glycero-D-galacto-nononate 9-phosphate (mutant S37A, pH 7.0, 37°C) [Bacteroides thetaiotaomicron]; 0.41 mM for 3-deoxy-D-glycero-D-galacto-nononate 9-phosphate (mutant E56A, pH 7.0, 37°C) [Bacteroides thetaiotaomicron]
kcat: 0.026 s-1 for 3-deoxy-D-glycero-D-galacto-nononate 9-phosphate (mutant E56A, pH 7.0, 37°C) [Bacteroides thetaiotaomicron]; 0.09 s-1 for 3-deoxy-D-glycero-D-galacto-nononate 9-phosphate (mutant T34A, pH 7.0, 37°C) [Bacteroides thetaiotaomicron]; 1.2 s-1 for 3-deoxy-D-glycero-D-galacto-nononate 9-phosphate (wild-type, pH 7.0, 37°C) [Bacteroides thetaiotaomicron]; 1.2 s-1 for 3-deoxy-D-glycero-D-galacto-nononate 9-phosphate (mutant S37A, pH 7.0, 37°C) [Bacteroides thetaiotaomicron]
kcat/KM: 0.06 mM-1 s-1 for 3-deoxy-D-glycero-D-galacto-nononate 9-phosphate (mutant E56A, pH 7.0, 37°C) [Bacteroides thetaiotaomicron]; 0.5 mM-1 s-1 for 3-deoxy-D-glycero-D-galacto-nononate 9-phosphate (mutant T34A, pH 7.0, 37°C) [Bacteroides thetaiotaomicron]; 6 mM-1 s-1 for 3-deoxy-D-glycero-D-galacto-nononate 9-phosphate (mutant S37A, pH 7.0, 37°C) [Bacteroides thetaiotaomicron]; 12 mM-1 s-1 for 3-deoxy-D-glycero-D-galacto-nononate 9-phosphate (wild-type, pH 7.0, 37°C) [Bacteroides thetaiotaomicron]
Variants: E56A (200fold decrease in catalytic efficiency) [Bacteroides thetaiotaomicron]; R64A (loss of catalytic activity) [Bacteroides thetaiotaomicron]; S37A (2fold decrease in catalytic efficiency) [Bacteroides thetaiotaomicron]; T34A (20fold decrease in catalytic efficiency) [Bacteroides thetaiotaomicron]
Crystal structure: structures of BT_1713 liganded to the cofactor Mg2+ and complexed with tungstate or VO3-/Neu5Ac, to 1.1, 1.85, and 1.63 A resolution, respectively. The active site lies at the subunit interface and Arg64, Lys67, and Glu56 are the key residues involved in sugar binding essential for catalytic function [Bacteroides thetaiotaomicron]
Names used: BT_1713 [Bacteroides thetaiotaomicron]